# Pantothenate
KEGG compound C00864
Also called: Pantothenic acid; (R)-Pantothenate

Properties
* Formula: C9H17NO5
* Exact mass: 219.1107
* Mol weight: 219.23

Reactions
* ATP + (R)-Pantoate + beta-Alanine <=> AMP + Diphosphate + Pantothenate (R02473, EC 6.3.2.1)
* Pantothenate + H2O <=> (R)-Pantoate + beta-Alanine (R02474, EC 3.5.1.22)
* Pantetheine + H2O <=> Pantothenate + Cysteamine (R02973, EC 3.5.1.92)
* ATP + Pantothenate <=> ADP + D-4'-Phosphopantothenate (R03018, EC 2.7.1.33)
* Pantothenate + 2 Reduced acceptor <=> Pantothenol + 2 Acceptor + H2O (R03927)
* OA-6129 C + H2O <=> Deacetylepithienamycin F + Pantothenate (R10752, EC 3.5.1.-)
* ATP + (R)-Pantoate + beta-Alanine <=> ADP + Orthophosphate + Pantothenate (R10821, EC 6.3.2.44)
* C23073 + H2O <=> 8-Dehydroxythienamycin + Pantothenate (R13547)

Pathways
* beta-Alanine metabolism (map00410)
* Pantothenate and CoA biosynthesis (map00770)
* Metabolic pathways (map01100)
* Biosynthesis of secondary metabolites (map01110)
* Biosynthesis of cofactors (map01240)
* Vitamin digestion and absorption (map04977)

Modules
* Pantothenate biosynthesis, valine/L-aspartate => pantothenate (M00119)
* Coenzyme A biosynthesis, pantothenate => CoA (M00120)
* Pantothenate biosynthesis, 2-oxoisovalerate/spermine => pantothenate (M00913)

Classification
* Compounds with biological roles > Vitamins and cofactors > Vitamins > Water-soluble vitamins

Comment
* Same as: D07413

Cross-references
* CAS: 79-83-4
* PubChem: 4121
* ChEBI: 46905 7916
* KNApSAcK: C00001550
* PDB-CCD: PAU[PDBj]
* J-GLOBAL: J4.242K
